# Bombykol
KEGG compound C16873
Also called: (Z,E)-10,12-Hexadecadien-1-ol; (10E,12Z)-Hexadeca-10,12-dien-1-ol

## Properties
- Formula: C16H30O
- Exact mass: 238.2297
- Mol weight: 238.41

## Classification
- Lipids > FA  Fatty acyls > FA05 Fatty alcohols

## Cross-references
- CAS: 765-17-3
- PubChem: 96023384
- ChEBI: 41200
- LIPIDMAPS: LMFA05000007
- PDB-CCD: BOM[PDBj]
- J-GLOBAL: J1.731K
